Cell migration in hindbrain enabled by mcm5 and fgfr1a Drer
GO-CAM causal activity model. Organism: Danio rerio.
Gene products: fgfr1a, mcm5

Activities:
1. activity of mcm5 [PMID 34130286]
   is causally upstream of or within fibroblast growth factor receptor signaling pathway [PMID 34130286]
2. activity of mcm5 [PMID 34130286]
   is causally upstream of or within cell migration in hindbrain [PMID 34130286]
3. activity of mcm5 [PMID 34130286]
   is causally upstream of or within cell proliferation in hindbrain [PMID 34130286]
4. activity of fgfr1a [PMID 34130286]
   is causally upstream of or within cell migration in hindbrain [PMID 34130286]
Other statements:
- cell migration in hindbrain
- cell proliferation in hindbrain
- mcm5
- molecular_function